P2Y6 receptor
Class: G protein-coupled receptor
Family: P2Y receptors
Genes: human P2RY6; mouse P2ry6; rat P2ry6

Ligands:
1. Endogenous: UDP (agonist, full agonist, selective; pEC50 6.5; human; PMID 8670200)
2. Approved drug: suramin (antagonist, family selective; pKB 4.0; human; PMID 26519900)
3. 2MeSATP (agonist, partial agonist; pEC50 4.0; human; PMID 8670200)
4. 3-phenacyl-UDP (agonist, full agonist, selective; pEC50 7.2; human; PMID 17125260)
5. 5BrUTP (agonist, partial agonist; pEC50 6.1; human; PMID 8670200)
6. ADP (agonist, partial agonist; pEC50 4.5; human; PMID 8670200)
7. INS48823 (agonist, full agonist; pEC50 6.9; human; PMID 16475938)
8. MRS2693 (agonist, full agonist, selective; pEC50 7.8; human; PMID 16942026)
9. MRS2782 (agonist, full agonist; pEC50 6.2; human; PMID 18514530)
10. MRS2957 (agonist, selective; pEC50 7.9; human; PMID 20446735)
11. MRS4162-BODIPY conjugate (agonist, selective; pEC50 7.6; human; PMID 24712832)
12. Rp-5-OMe-UDPαB (agonist, selective; pEC50 8.1; human; PMID 22901672, 24970757)
13. UDP-β-S (agonist, full agonist; pEC50 7.5; human; PMID 16475938)
14. UTP (agonist, partial agonist; pEC50 5.2; human; PMID 8670200)
15. Up3U (agonist, full agonist; pEC50 6.7; human; PMID 16475938)
16. MRS2567 (antagonist, selective; pIC50 6.9; human; PMID 15081875)
17. MRS2567 (antagonist; pIC50 7.0; rat; PMID 15081875)
18. MRS2578 (antagonist, selective; pIC50 7.4; human; PMID 15081875)
19. MRS2578 (antagonist; pIC50 7.0; rat; PMID 15081875)
20. MRS4841 (antagonist; pIC50 5.5; human; PMID 39195256)
21. MRS4841 (antagonist; pIC50 4.8; mouse; PMID 39195256)
22. PPADS (antagonist, family selective; pKB 4.0; human; PMID 26519900)
23. TIM-38 (antagonist, selective; pIC50 5.4; human; PMID 28527783)
24. reactive blue-2 (antagonist, family selective; pKB 6.0; human; PMID 26519900)
25. reactive blue-2 (antagonist; pIC50 4.5; human; PMID 16475938)

Rank order of potency: UDP >> UTP > ADP (Human)